Regulation of leaf development

Organism: Oryza sativa
Source: Plant Reactome R-OSA-9627657; GO: leaf development (GO:0048366)

Rice leaves are initiated by a coordinated process of cell growth and division. The primordium (enclosed within the encircling sheaths of older leaves) undergoes development to form a mature leaf that consists of a flattened blade and a sheath encompassing the younger leaves, which develop sequentially from the shoot apical meristem (Campen et al., 2016). Proximodistal, mediolateral, and adaxial–abaxial axes establish during leaf development (Hibara et al., 2009). Adaxial–abaxial polarity have an important effect on leaf rolling. Deficiency of ADL1 leads to rolling of leaves abaxially. Loss of function of SLL1 and chromatin remodelling factor RFS cause severe leaf rolling (Shi et al., 2007; Cho et al., 2018). Leaf rolling is controlled by regulation of bulliform cells by SRL1 and NRL1, structure and processes of sclerenchyma cells by SLL1 and SRL2, and leaf polarity by ADL1, RFS. Leaf size is synchronized by interaction of PLA1 and PLA2, NAL1, NRL1, SRL2 in regulation of number of veins (Xu et al., 2018). These genes and several other genes interact in a complex manner during leaf development in rice.
References, PMID: 17351053, 23985993, 18593744, 12753582, 29567670, 25522878, 19825657, 14558657, 26054240, 29218376, 25243048, 20155303, 27297403, 18562767, 29051769, 12000455, 14711998, 16461585, 18594992, 19304938, 12506001, 26873975, 22715111, 21175891, 19665012, 29616070, 14729915, 23551229, 23420902, 29684018, 30405666

Parent pathway: Vegetative structure development
Sub-pathways:
- Trans-zeatin biosynthesis

Steps (the source gives no order; links and order are inferred where one step's product is used by another):

Step 1. Expression of RL9
Reaction: SLL1 gene (LOC4346973) -> SLL1 (RL9)
Compartment: nucleoplasm
RL9 encodes a GARP protein, an orthologue of Arabidopsis KANADIs, mainly express in roots, leaves, and flowers and regulates the leaf abaxial cell fate in rice (Yan et al., 2008). SLL1 encodes MYB family transcription factor belonging to the KANADI family. SLL1 protein deficiency leads to defective programmed cell death of abaxial mesophyll cells and suppresses the development of abaxial features. By contrast, enhanced SLL1 expression stimulates phloem development on the abaxial side and suppresses bulliform cell and sclerenchyma development on the adaxial side (Zhang et al., 2009). SLL1 specifically regulates the programmed cell death (PCD) in abaxial sclerenchyma development (Zhang et al., 2009). RL9 and SLL1, both are same gene.
References, PMID: 18594992, 19304938
Next: step 2

Step 2. Expression of CP
Reaction: CP gene (LOC4346292) [nucleoplasm] -> CP (Os08g0556900) [extracellular region]
Activators (+): SLL1 (RL9) [nucleoplasm]
Suppressed expression of CP, PI, PAL, and 4CL genes is observed in SLL1 loss-of-function mutant (Zhang et al., 2009).
References, PMID: 19304938

Step 3. Transcription of YAB3
Reaction: YAB3 gene (LOC4336518) -> YAB3 mRNA
Compartment: nucleoplasm
OsWOX3 functioned as a repressor of OsYAB3. Overexpression of WOX3 represses YAB3, leading to similar phenotypic changes as induced by YAB3 RNAi lines. However, repression of WOX3 by RNAi induces the expression of YAB3 (Fig. 7). Experiments with inducible WOX3 expression suggest that WOX3 directly regulate YAB3 (Dai et al., 2007).
References, PMID: 17351053, 23551229

Step 4. Transcription of YAB4
Reaction: YAB4 gene (LOC4349074) -> YAB4 mRNA
Compartment: nucleoplasm
References, PMID: 23551229, 26873975

Step 5. Transcription of YAB7
Reaction: YAB7 gene (LOC4330130) -> YAB7 mRNA
Compartment: nucleoplasm
References, PMID: 23551229

Step 6. Transcription of YAB5
Reaction: YAB5 gene (LOC4352818) -> YAB5 mRNA
Compartment: nucleoplasm
Activators (+): SRL2
OsSRL2 encodes a novel plant-specific protein that functions in regulating rice leaf rolling. Loss of function mutant of SRL2 shows abnormal formation of sclerenchymatous cells on the abaxial side of the leaf, resulting in inwardly rolled leaves. OsSRL2 might be involved in the transdifferentiation process from mesophyll cells to sclerenchymatous cells, revealing a possible mechanism underlying leaf rolling in rice. In SRL2 mutant, significant reduced expression of YAB4 (5-fold) and YAB5 (27-fold) was observed (Liu et al., 2016).
References, PMID: 26873975

Step 7. Expression of PIN1b
Reaction: PIN1b gene (PIN1A) [nucleoplasm] -> PIN1b (Os02g0743400) [plasma membrane]
Activators (+): NAL1 [nucleoplasm]
Significant reduction in expression level of PIN1b in NAL1 mutant is observed, thus, abundance of OsPIN1b is stimulated by OsNAL1 at the transcription level (Qi et al., 2008).
References, PMID: 18562767

Step 8. Expression of CSLD4
Reaction: NRL1 gene (LOC107276048) [nucleoplasm] -> NRL1 (CSLD4) [Golgi membrane]
DNL1, encodes OsCSLD4, is a major QTL for plant height and leaf width (Ding et al., 2015).
References, PMID: 25522878

Step 9. Expression of DL
Reaction: DL gene (LOC4332058) -> DL
Compartment: nucleoplasm
Inhibited by: SPW1 (MADS16)
DL encodes a protein containing two distinct domains: a zinc-finger domain in the N-terminal region and a C-terminal YABBY domain, which may form a helix-loop-helix structure and shares low similarity with the HMG box transcription factors (Yamaguchi et al., 2004). OsDL regulates midrib formation by promoting cell proliferation specifically along the adaxial-abaxial axis of leaves. In loss of function mutants, this specific cell proliferation does not to occur because the number of cell files in the center of the leaf is reduced and no obvious thickening of the central region is observed (Yamaguchi et al., 2004). In overexpression plants, the lateral regions of the leaf also became thick from vigorous cell proliferation, resulting in the formation of midrib-like structures in these regions (Yamaguchi et al., 2004).
References, PMID: 29684018

Step 10. Expression of SRL1
Reaction: GPI-anchored protein coding gene (LOC4342175) [nucleoplasm] -> SRL1 (Os07g0102300) [plasma membrane]
SRL1 gene encodes plasma membrane located putative glycosylphosphatidylinositol-anchored protein which regulates leaf rolling through inhibiting the formation of bulliform cells by negatively regulating the expression of genes encoding vacuolar H+-ATPase subunits and H+-pyrophosphatase (Xiang et al., 2012). Mechanism of regulation is not known yet.
References, PMID: 22715111

Step 11. Expression of PI
Reaction: PI gene (LOC4337884) [nucleoplasm] -> PI (Os05g0160300) [extracellular region]
Suppressed expression of CP, PI, PAL, and 4CL genes is observed in SLL1 loss-of-function mutant (Zhang et al., 2009).
References, PMID: 19304938

Step 12. Expression of 4CL
Reaction: 4CL gene (LOC4341718) [nucleoplasm] -> 4CL (4CL4) [cytosol]
Suppressed expression of CP, PI, PAL, and 4CL genes is observed in SLL1 loss-of-function mutant (Zhang et al., 2009).
References, PMID: 19304938

Step 13. Expression of PAL
Reaction: PAL gene (LOC4338861) [nucleoplasm] -> PAL (LOC_OS05G35290) [cytosol]
Suppressed expression of CP, PI, PAL, and 4CL genes is observed in SLL1 loss-of-function mutant (Zhang et al., 2009).
References, PMID: 19304938

Step 14. Transcription of CDKB2
Reaction: CDKB2 gene (LOC4346016) -> CDKB2 mRNA
Compartment: nucleoplasm
In OsWOX4 knockdown plants, highly reduced expression of HISTONE H4 and CDKB2 transcripts is observed in leaf primordia showing OsWOX4 promotes cell proliferation through the regulation of cell cycle progression, leading to normal leaf development in rice (Yasui et al., 2018).
References, PMID: 29684018

Step 15. Transcription of Histone H4
Reaction: Histone H4 gene (LOC4336777) -> Histone H4 mRNA (Os04T0583600)
Compartment: nucleoplasm
Activators (+): WOX4
In OsWOX4 knockdown plants, highly reduced expression of HISTONE H4 and CDKB2 transcripts is observed in leaf primordia showing OsWOX4 promotes cell proliferation through the regulation of cell cycle progression, leading to normal leaf development in rice (Yasui et al., 2018).
References, PMID: 29684018

Step 16. Expression of PLA2
Reaction: PLA2 gene (LOC4324983) -> PLA2
Compartment: nucleoplasm
PLA2 encodes a MEI2-like RNA binding protein which predominantly express in young leaf primordia. The primary function of PLA2 is to regulate the rate of leaf maturation. PLA2 also has an important function in the suppression of the vegetative program in the reproductive phase. Loss of function mutant analysis shows that PLA2 is a positive regulator of leaf size and a negative regulator of leaf initiation (Kawakatsu et al., 2006).
References, PMID: 16461585, 25243048

Step 17. Expression of PNH1
Reaction: PNH1 gene (PHN1) [nucleoplasm] -> PNH1 (PHN1) [cytosol]
OsPNH1 is involved in leaf vascular development in rice. The antisense OsPNH1 plants develop malformed leaves with an altered vascular arrangement and abnormal internal structure. Strong expression of OsPNH1 is observed in developing leaf primordia, specifically in the presumptive vascular domains, developing vascular tissues, a few cell-layers of the adaxial region, and future bundle sheath extension cells (Nishimura et al., 2002).
References, PMID: 12000455

Step 18. Expression of YGL8
Reaction: YGL8 gene (LOC4324465) [nucleoplasm] -> YGL8 (Os01g0965400) [chloroplast stroma]
YGL8 gene encodes a chloroplast targeted-UMP kinase. Mutation in YGL8 gene cause negative impact on the expression of chloroplast genome-encoded thylakoid membrane constitutive genes. Reduced expression of those genes affects the grana lamella structure and reduced level of chlorophyll, resulting in the yellowish phenotype, a reduced photosynthetic rate and poor yield (Zhu et al., 2016).
References, PMID: 27297403

Step 19. Expression of ADL1
Reaction: ADL1 gene [nucleoplasm] -> ADL1 [plasma membrane]
OsADL1 plays an important role in pattern formation of the leaf and embryo by promoting proper epidermal development. In ADL1 mutant, leaf blades shows ectopic bulliform-like cells in the abaxial epidermis and leaves are adaxialized at least partially (Hibara et al., 2009).
References, PMID: 19665012

Step 20. Expression of GIF1
Reaction: GIF1 gene (LOC4334010) -> GIF1
Compartment: nucleoplasm
OsGIF1 (GRF-INTERACTING FACTOR 1) influenced grain production and size of leaves in rice by regulating leaf cell size (He et al., 2017). OsGIF1 affects leaf size, length of the stem internodes, and seed size possibly by promoting cell expansion.
References, PMID: 29567670, 29051769

Step 21. Expression of Ghd7
Reaction: PRR37 gene -> PRR37
Compartment: nucleoplasm
GHD7 is a functional gene in the QTL for flag leaf size in rice (Tang et al., 2018).
References, PMID: 29218376

Step 22. Expression of RFS
Reaction: RFS gene (LOC4343299) -> RFS (Os07g0497100)
Compartment: nucleoplasm
Rolled Fine Striped (RFS), a key gene affecting rice leaf rolling and leaf width. RFS acts as epigenetic regulator affecting histone modification in promoter region of various genes. The RFS transcripts expresse abundantly in developing leaf blades and leaf sheaths, at low levels in shoot bases, and at moderate levels in roots and flowers (Cho et al., 2018). RFS affects modification of histone proteins that directly bind to ROS-related genes to maintain ROS homeostasis. chromatin remodeling by RFS plays an important role in epigenetic regulation of ROS-related genes and plant morphogenesis. Loss of function of RFS reduces the trimethylation of histone H3K4 in the ROS-related genes, leaf width and the number of leaf veins, alters the size and shape of bulliform cells and leads multiple developmental defects (Cho et al., 2018).
References, PMID: 29616070

Step 23. Expression of PLA1
Reaction: PLA1 gene (LOC4348574) [nucleoplasm] -> PLA1 (CYP78A11) [endoplasmic reticulum membrane]
PLA1 gene encodes a cytochrome P450, CYP78A11, catalyzes substances controlling plant development. PLA1 is expressed in developing leaf primordia, bracts of the panicle, and elongating internodes, but not in the shoot apical meristem. Based on mutant and expression analyses, PLA1 affects the temporal regulation of leaf initiation and the termination of vegetative growth (Miyoshi et al., 2004).
References, PMID: 14711998, 25243048

Members (sub-pathways included) (57): 4CL4, ADL1, CDKB2, CSLD4, CYP78A11, DL, GIF1, LOC107276048, LOC4324465, LOC4324983, LOC4330130, LOC4332058, LOC4334010, LOC4336518, LOC4336777, LOC4337884, LOC4338861, LOC4341718, LOC4342175, LOC4343299, LOC4346016, LOC4346292, LOC4346973, LOC4348574, LOC4349074, LOC4352818, LOC_OS05G35290, LOC_OS07G09220.1, LOC_Os01g49390, LOC_Os08g33300, LOC_Os09g23820, MADS16, NAL1, Os01g0965400, Os02g0743400, Os03g0358900, Os03g0810100, Os04T0583600, Os05g0160300, Os05g0551700, Os07g0102300, Os07g0211700, Os07g0497100, Os08g0556900, OsIPT2, OsIPT3, PHN1, PIN1A, PLA2, PRR37, RL9, SRL2, WOX4, YAB3, YAB4, YAB5, YAB7